Candidate Homo sapiens genes, from OCR of the figure and alias matching: RGS17, THBS2, SLIT3, BAP1, DAPK2, ARHGEF12, SRI, SIAH2, HDAC3, STRN, RHOBTB1, BCL9, AFF4, S100A10, PFKFB4, AKAP12, ACLY, CDC6, EML4, ALK, STAT3, NGFR, ARHGAP26, PCLAF, RNF11, VDAC1, NMT1, INPP4B, MSN, RHOA, WWTR1, PBRM1, PPP1R9B, PLXNA3, GAST, CCDC6, XYLT2, TRAP1, SDHD, IGF2BP1

Caption: Yellow nodes represent genes enriched in Infiltrating Ductal carcinoma of breast identified by Pathway enrichment
Paper: In silico pathway analysis based on chromosomal instability in breast cancer patients. Akeen Kour, et al. BMC Med Genomics. 2020;13:168. PMC7653868, Fig. 2
Pathway figure: Yellow nodes represent genes enriched in Infiltrating Ductal carcinoma of breast identified by Pathway enrichment
